A KEGG ortholog group

Pathways
  Chagas disease (map05142)

The ortholog described above: complement regulatory protein
KEGG ortholog K23590
Symbol: CRP
